mannosylglucosylglycerate biosynthesis II (MetaCyc pathway; reactions matched in BKMS-react)

- glucosylglycerate synthase (EC 2.4.1.268): ADP-glucose + D-glycerate = 2-O-(alpha-D-glucopyranosyl)-D-glycerate + ADP
   note: natural substrates
   ids: MetaCyc RXN-12028; BRENDA BR49465,BS410706
- no enzyme assigned: 2-O-(alpha-D-glucopyranosyl)-D-glycerate + GDP-alpha-D-mannose = H+ + 2-[2-O-(alpha-D-mannopyranosyl)-(1rarr2)-alpha-D-glucopyranosyl]-D-glycerate + GDP
   note: natural substrates
   ids: MetaCyc RXN-12040
Gene names in square brackets are Swiss-Prot proteins with that EC number.